A lipid-related gene of Homo sapiens (LIPID MAPS Proteome Database).

KEGG pathways: Biosynthesis of unsaturated fatty acids; Fatty acid elongation
BioCyc pathways: oleate biosynthesis II (animals); stearate biosynthesis I (animals)
GO function: thiolester hydrolase activity (IEA)
GO process: acyl-CoA metabolic process (IEA)
Domains: Acyl-CoA thioester hydrolase/bile acid-CoA amino acid N-acetyltransferase; Acyl-CoA thioesterase, long chain; Alpha/Beta hydrolase fold; BAAT/Acyl-CoA thioester hydrolase C-terminal

The entry described above is ACOT1, acyl-CoA thioesterase 1 (Homo sapiens).